Pathway figure: DOX@Fe-Gal@Fe-Zol-cGAMP Nanodrug Coordinates Pyroptosis and cGAS-STING Activation
Paper: Leveraging the crosstalk between cGAS-STING and pyroptosis by nanomedicine to enhance antitumor immunity. Yumin Wang, et al. J Nanobiotechnology. 2026;24(NA). PMC13227771, F22
Possible Homo sapiens genes, matched automatically to the figure's text: GSDME, CASP3, HMGB1, IRF3, CGAS

Caption: DOX@Fe-Gal@Fe-Zol-cGAMP Nanodrug Coordinates Pyroptosis and cGAS-STING Activation.The nanodrug releases galangin and DOX, inducing caspase-3-mediated GSDME cleavage and pyroptosis, releasing DAMPs (HMGB1, ATP). Concurrently, cGAMP activates the cGAS-STING pathway, promoting IFN-β production and DC maturation. Pyroptosis-derived DAMPs amplify immune activation, while STING signaling further promotes inflammatory cell death, creating a positive feedback loop that enhances antitumor immunity against primary and metastatic tumors
